# DNA-PK

Organism: Homo sapiens
Source: Phospho.ELM

Substrates and sites (8):
- HSP90AA1 (heat shock protein 90 alpha family class A member 1): T7 MPEETQTQDQPMEEEEV; PMID 2507541
- JUN (Jun proto-oncogene, AP-1 transcription factor subunit): S249 TPPLSPIDMESQERIKAERKR; PMID 8464713
- LIG4 (DNA ligase 4): T650 IIEHLKAPNLTNVNKISNIFE; PMID 15194694
- NR3C1 (nuclear receptor subfamily 3 group C member 1): S508 KGIQQATTGVSQETSENPGNK; PMID 9038175
- PRKDC (protein kinase, DNA-activated, catalytic subunit): S2056 STGVQSYSYSSQDPRPATGRF; T2609 STVLTPMFVETQASQGTLQTR; S2612 LTPMFVETQASQGTLQTRTQE; T2620 QASQGTLQTRTQEGSLSARWP; T2638 RWPVAGQIRATQQQHDFTLTQ; T2647 ATQQQHDFTLTQTADGRSSFD; PMID 15677476, 12186630, 15258142
- RPA2 (replication protein A2): T21 SSSYGGAGGYTQSPGGFGSPA; S33 SPGGFGSPAPSQAEKKSRARA; PMID 9295339, 9139719, 14872059
- SRF (serum response factor): S435 DGSLTVLNAFSQAPSTMQVSH; S446 QAPSTMQVSHSQVQEPGGVPQ; PMID 8407951
- TP53 (tumor protein p53): S15 QSDPSVEPPLSQETFSDLWKL; S37 PENNVLSPLPSQAMDDLMLSP; PMID 10446957, 11483158, 15381073, 12959929
